Organism: Shewanella sp. (strain W3-18-1)

Sub-pathway: 5-aminolevulinate from L-glutamyl-tRNA(Glu)
Step 1 of 2: Glutamyl-tRNA reductase, gene hemA (Sputw3181_3375), UniProt A1RNE2, EC 1.2.1.70
  (S)-4-amino-5-oxopentanoate + tRNA(Glu) + NADP(+) = L-glutamyl-tRNA(Glu) + NADPH + H(+) [RHEA:12344]
  Function: Catalyzes the NADPH-dependent reduction of glutamyl-tRNA(Glu) to glutamate 1-semialdehyde (GSA).
  Evidence for the pathway: by sequence model
Step 2 of 2: Glutamate-1-semialdehyde 2,1-aminomutase, gene hemL (Sputw3181_3045), UniProt A1RMG7, EC 5.4.3.8
  (S)-4-amino-5-oxopentanoate = 5-aminolevulinate [RHEA:14265]
  Cofactors: pyridoxal 5'-phosphate
  Location: Cytoplasm
  Evidence for the pathway: by sequence model

Sub-pathway: coproporphyrinogen-III from 5-aminolevulinate
Step 2 of 4: Porphobilinogen deaminase, gene hemC (Sputw3181_3726), UniProt A1RPD7, EC 2.5.1.61
  4 porphobilinogen + H2O = hydroxymethylbilane + 4 NH4(+) [RHEA:13185]
  Cofactors: dipyrromethane
  Evidence for the pathway: by sequence model
Step 4 of 4: Uroporphyrinogen decarboxylase, gene hemE (Sputw3181_0537), UniProt A1RFE3, EC 4.1.1.37
  uroporphyrinogen III + 4 H(+) = coproporphyrinogen III + 4 CO2 [RHEA:19865]
  Location: Cytoplasm
  Evidence for the pathway: by sequence model

Sub-pathway: protoporphyrinogen-IX from coproporphyrinogen-III (O2 route)
Step 1 of 1: Oxygen-dependent coproporphyrinogen-III oxidase, gene hemF (Sputw3181_0030), UniProt A1RDY8, EC 1.3.3.3
  coproporphyrinogen III + O2 + 2 H(+) = protoporphyrinogen IX + 2 CO2 + 2 H2O [RHEA:18257]
  Cofactors: a divalent metal cation
  Location: Cytoplasm
  Evidence for the pathway: by sequence model

Pathway: protoporphyrin-IX biosynthesis (porphyrin-containing compound metabolism) in Shewanella sp. (strain W3-18-1).
